STC1
Organism: Homo sapiens
Identifier: P52823
Protein name: Stanniocalcin-1

Regulation collected from pathway and interaction resources:
1. Signalling regulators without a cited paper, each activates STC1: HIF1A, TP53 [Wang]
2. NFKB1 complex induces transcription of STC1 [ExTRI, NTNU.Curated; PMID 18652825, 23382863]
3. NFKB1+NFKB2 complex induces transcription of STC1 [ExTRI, NTNU.Curated; PMID 18652825, 23382863]
4. NFKB1+REL complex induces transcription of STC1 [ExTRI, NTNU.Curated; PMID 18652825, 23382863]
5. NFKB1+RELA complex induces transcription of STC1 [ExTRI, NTNU.Curated; PMID 18652825, 23382863]
6. NFKB1+RELB complex induces transcription of STC1 [ExTRI, NTNU.Curated; PMID 18652825, 23382863]
7. NFKB2 complex induces transcription of STC1 [ExTRI, NTNU.Curated; PMID 18652825, 23382863]
8. NFKB2+REL complex induces transcription of STC1 [ExTRI, NTNU.Curated; PMID 18652825, 23382863]
9. NFKB2+RELA complex induces transcription of STC1 [ExTRI, NTNU.Curated; PMID 18652825, 23382863]
10. NFKB2+RELB complex induces transcription of STC1 [ExTRI, NTNU.Curated; PMID 18652825, 23382863]
11. REL complex induces transcription of STC1 [ExTRI, NTNU.Curated; PMID 18652825, 23382863]
12. RELA complex induces transcription of STC1 [ExTRI, NTNU.Curated; PMID 18652825, 23382863]
13. RELA (Transcription factor p65) induces transcription of STC1 [ExTRI, NTNU.Curated; PMID 18652825, 23382863]
14. RELA+RELB complex induces transcription of STC1 [ExTRI, NTNU.Curated; PMID 18652825, 23382863]
15. RELB complex induces transcription of STC1 [ExTRI, NTNU.Curated; PMID 18652825, 23382863]
16. REL+RELA complex induces transcription of STC1 [ExTRI, NTNU.Curated; PMID 18652825, 23382863]
17. REL+RELB complex induces transcription of STC1 [ExTRI, NTNU.Curated; PMID 18652825, 23382863]
18. AR (Androgen receptor) regulates transcription of STC1 [HTRIdb; PMID 20610535]
19. EPAS1 (Endothelial PAS domain-containing protein 1) regulates transcription of STC1 [PAZAR; PMID 20061373]
20. PGR (Progesterone receptor) induces transcription of STC1 [ExTRI, NTNU.Curated; PMID 19706513]
21. hsa-miR-146b-5p targets the mRNA of STC1 [miRTarBase; PMID 32037949, 32996777]
22. hsa-miR-219a-2-3p targets the mRNA of STC1 [miRTarBase; PMID 35927233]

Intercellular roles and location: ecm, extracellular, intracellular, ligand, secreted